Organism: Vibrio cholerae serotype O1 (strain ATCC 39541 / Classical Ogawa 395 / O395)

Member: Bifunctional protein FolD, gene folD (VC0395_A1533), UniProt A5F6V4, EC 1.5.1.5, 3.5.4.9
  (6R)-5,10-methylene-5,6,7,8-tetrahydrofolate + NADP(+) = (6R)-5,10-methenyltetrahydrofolate + NADPH [RHEA:22812]
  (6R)-5,10-methenyltetrahydrofolate + H2O = (6R)-10-formyltetrahydrofolate + H(+) [RHEA:23700]
  Evidence for the pathway: by sequence model

Pathway: tetrahydrofolate interconversion (one-carbon metabolism) in Vibrio cholerae serotype O1 (strain ATCC 39541 / Classical Ogawa 395 / O395).
